Reaction: N-hydroxynaphthalen-1-amine = 1-naphthylamine
Not balanced or not checked.
Compounds:
- N-hydroxynaphthalen-1-amine (MNXM7572; chebi:34871), C10H9NO, charge 0, SMILES ONC1=C2C=CC=CC2=CC=C1
- 1-naphthylamine (MNXM9632; chebi:50450), C10H9N, charge 0, SMILES NC1=C2C=CC=CC2=CC=C1

The same reaction in each source database:
- KEGG: N-Hydroxy-1-aminonaphthalene <=> 1-Naphthylamine
- ModelSEED: 1-Naphthylhydroxylamine = 1-Naphthylamine

Names: R07030

Source identifiers: KEGG R07030, ModelSEED rxn04837
MetaNetX MNXR110742
